MNXR109332: R05121

Reaction: H(+) + but-3-ynal + pyrroloquinoline quinol = but-3-yn-1-ol + pyrroloquinoline quinone
Mass and charge balanced.

The same reaction in each source database:
- KEGG R05121: 3-Butyn-1-al + PQQH2 <=> 3-Butyn-1-ol + PQQ
- Rhea 31263: but-3-ynal + pyrroloquinoline quinol + H(+) = but-3-yn-1-ol + pyrroloquinoline quinone
- ModelSEED rxn03470 (R05121): PQQH2 + 3-Butyn-1-al = Pyrroloquinoline-quinone + 3-Butyn-1-ol
